pfkA to ytzA operon
Bacillus subtilis 168, SubtiWiki

Genes in order:
1. pfkA (BSU_29190): 6-phosphofructokinase
2. pyk (BSU_29180): pyruvate kinase
3. ytzA (BSU_29170): unknown
